NEGR1-IT1 (Homo sapiens): relations recorded in Comparative Toxicogenomics Database

NEGR1-IT1 is affected by sodium arsenite [PMID 25879800].